Organism: Homo sapiens

Regulation collected from pathway and interaction resources:
- CD48 (CD48 antigen) activates [this gene product] [Baccin2019, CellCall, CellChatDB, CellPhoneDB, HPRD, ICELLNET, IntAct, KEGG, LRdb, SPIKE, Wang, connectomeDB2020; PMID 26794910, 26697006, 11163399, 9834056, 15153464, 16002700, 18296487, 15870174]
- CD79B (B-cell antigen receptor complex-associated protein beta chain) acts on [this gene product] [Cellinker; PMID 32589946]
- CSF3R (Granulocyte colony-stimulating factor receptor) acts on [this gene product] [Cellinker; PMID 32589946]
- Signalling regulators without a cited paper, each activates [this gene product]: FYN [KEGG, Wang]; SH3BP2 [Wang]; SLK, SYNM [KEGG]
- E2F4 (Transcription factor E2F4) regulates transcription of [this gene product] [HTRIdb; PMID 17531812]
- hsa-miR-330 targets the mRNA of [this gene product] [miRTarBase; PMID 36845111]
- Binding partners, no direction known: ARHGEF7 [HPRD, SPIKE; PMID 16983070]; INPP5D [HINT, IntAct; PMID 24642916, 26221972]

Intercellular roles and location: adhesion, cell adhesion, cell surface, cell surface ligand, extracellular, plasma membrane, plasma membrane transmembrane, receptor, transmembrane, transmembrane predicted

Target: CD244
Identifier: Q9BZW8
Protein name: Natural killer cell receptor 2B4